# CadR-PbrR regulon

Organism: Cupriavidus taiwanensis
Source: RegPrecise 3
Regulator type: Transcription factor
Regulation mode: activator
Size: 2 genes in 2 operons
Method: comparative genomics reconstruction; positions are relative to the first gene's start codon

Regulated operons:
Operon cadR
  Site: ACCCTGTAGTCGTTACAGGGT at -39 (score 6.1)
  cadR (RALTA_A3062): Cadmium resistance transcriptional regulator, MerR family
Operon cadA
  Site: ACTCTGTAGCCACTACAGGGT at -61 (score 6.4)
  cadA (RALTA_B1454): Lead, cadmium, zinc and mercury transporting ATPase (EC 3.6.3.3)

Biological process: Lead resistance; Cadmium resistance
Effector: Lead ion, (Pb2+); Cadmium, ion (Cd2+)
Regulator family: MerR
Regulator locus tag: RALTA_A3062
Regulog: CadR-PbrR - Ralstonia
